Reaction: dTDP-beta-L-rhamnose (MNXM1106112) + a mono-rhamnolipid (MNXM738625) = dTDP (MNXM152) + H(+) (MNXM1) + a di-rhamnolipid (MNXM731640)
Mass and charge balanced.
Compounds:
- dTDP-beta-L-rhamnose (MNXM1106112; chebi:57510), C16H24N2O15P2, charge -2, SMILES CC1=CN([C@H]2C[C@H](O)[C@@H](COP(=O)([O-])OP(=O)([O-])O[C@H]3O[C@@H](C)[C@H](O)[C@@H](O)[C@H]3O)O2)C(=O)NC1=O
- a mono-rhamnolipid (MNXM738625; metacycM:Mono-Rhamnolipids), C14H21O9*2, charge -1, SMILES [*]C[C@H](CC(=O)[O-])OC(=O)C[C@@H](C[*])O[C@@H]1O[C@@H](C)[C@H](O)[C@@H](O)[C@H]1O
- dTDP (MNXM152; chebi:58369), C10H13N2O11P2, charge -3, SMILES CC1=CN([C@H]2C[C@H](O)[C@@H](COP(=O)([O-])OP(=O)([O-])[O-])O2)C(=O)NC1=O
- H(+) (MNXM1; mnx:PROTON), H, charge 1, SMILES [H+]
- a di-rhamnolipid (MNXM731640; metacycM:Di-Rhamnolipids), C20H31O13*2, charge -1, SMILES [*]C[C@H](CC(=O)[O-])OC(=O)C[C@@H](C[*])O[C@@H]1O[C@@H](C)[C@H](O)[C@@H](O)[C@H]1O[C@@H]1O[C@@H](C)[C@H](O)[C@@H](O)[C@H]1O

The same reaction in each source database:
- MetaCyc: a mono-rhamnolipid + dTDP-beta-L-rhamnose => a di-rhamnolipid + dTDP + H+

Names: di-rhamnolipid synthase

Source identifiers: MetaCyc RXN-11764
MetaNetX MNXR117143
